Organism: Rhizobiales
Source: RegPrecise 3
Regulator type: Transcription factor
Regulation mode: activator (repressor)
Genomes: Brucella melitensis 16M (1 genes); Agrobacterium tumefaciens str. C58 (Cereon) (10 genes); Rhizobium leguminosarum bv. viciae 3841 (2 genes); Mesorhizobium sp. BNC1 (2 genes); Sinorhizobium meliloti 1021 (14 genes); Rhizobium etli CFN 42 (2 genes)
Most common sites: TCTTGTCGACAGTT, AACTGTCGACAAGA, TCTTGTCGACAAGA, ATGAGTATACAAAA, CTTTGTATACTTTA, TTATGTATTCAAAA

Regulated gene orthologs, most conserved first:
- hypD (1-pyrroline-4-hydroxy-2-carboxylate deaminase (EC 3.5.4.22) # predicted): 6 of 6 genomes (BMEII1006, Atu4675, pRL100268, Meso_2568, SMb20259, RHE_PC00042)
- hypR (Predicted regulator for proline and hydrohyproline utilization, GntR family): 5 of 6 genomes (Atu4674, pRL100269, Meso_2569, SMb20258, RHE_PC00043)
- hypS (Putative L-lactate/Malate dehydrogenase): 2 of 6 genomes (Atu4676, SMb20261)
- hypM (Predicted hydroxyproline ABC transporter, substrate-binding protein): 2 of 6 genomes (Atu4678, SMb20263)
- hypN (Predicted hydroxyproline ABC transporter, permease protein): 2 of 6 genomes (Atu4679, SMb20264)
- hypP (Predicted hydroxyproline ABC transporter, permease protein): 2 of 6 genomes (Atu4680, SMb20265)
- hypQ (Predicted hydroxyproline ABC transporter, ATP-binding protein): 2 of 6 genomes (Atu4681, SMb20266)
- hypO (D-amino acid dehydrogenase (EC 1.4.99.1) family protein in hydroxy-L-proline catabolic cluster): 2 of 6 genomes (Atu4682, SMb20267)
- hypX (Putative citrate/isocitrate isomerase or aconitase ## predicted from clustering to proline racemase): 2 of 6 genomes (Atu4683, SMb20269)
- hypY (Proline racemase /4-hydroxyproline epimerase (EC 5.1.1.8), possible pseudogene, inactive): 2 of 6 genomes (Atu4684, SMb20270)
- hypT (Putative hydroxyproline transporter): 1 of 6 genomes (SMb20260)
- hypE (Proline racemase /4-hydroxyproline epimerase (EC 5.1.1.8)): 1 of 6 genomes (SMb20268)
- hypZ (OsmC/Ohr family protein): 1 of 6 genomes (SMb20271)
- hypH (Ketoglutarate semialdehyde dehydrogenase (EC 1.2.1.26) # hydroxy-L-proline-inducible): 1 of 6 genomes (SMb20262)

Regulog: HypR - Rhizobiales
Biological process: Proline and 4-hydrohyproline utilization
Effector: Proline
Regulator family: GntR/Others
